ModelSEED biochemistry: EC 4.2.1 (part 4 of 6)

582 reactions.

3-Isopropylmalate hydro-lyase (rxn02811): 3-Isopropylmalate <=> H2O + 2-Isopropylmaleate. EC 4.2.1.33; dG'0 -0.2 +/- 0.5 kcal/mol (eQuilibrator); KEGG R04001; MetaCyc RXN-8991; BiGG IPPMIa; Rhea 10676, 10677, 10678, 10679; also called (2R,3S)-3-isopropylmalate hydro-lyase; (2R,3S)-3-isopropylmalate hydro-lyase (2-isopropylmaleate-forming); 3-isopropylmalate dehydratase; 3-isopropylmalate dehydratase large subunit
3-isopropylmalate dehydratase (rxn12193): 2-Isopropylmalate <=> 3-Isopropylmalate. EC 4.2.1.33; dG'0 1.8 +/- 0.2 kcal/mol (eQuilibrator); KEGG R10170; MetaCyc RXN-13163; BiGG LEU1_1; Rhea 32287, 32288, 32289, 32290
isopropylmalate isomerase (rxn27543): 2-Isopropylmalate <=> H2O + 2-Isopropylmaleate. EC 4.2.1.33; dG'0 1.6 +/- 0.5 kcal/mol (eQuilibrator); KEGG R03968; MetaCyc 3-ISOPROPYLMALISOM-RXN; BiGG IPPMIb, LEU1_2; Rhea 16293, 16294, 16295, 16296; also called (2R,3S)-3-isopropylmalate hydro-lyase; (2R,3S)-3-isopropylmalate hydro-lyase (2-isopropylmaleate-forming); 2-Isopropylmalate hydro-lyase; 2-isopropylmalate hydratase; obsolete duplicate of rxn02789
isopropylmalate isomerase (rxn33015): 3-Isopropylmalate <=> H2O + 2-Isopropylmaleate. EC 4.2.1.33; dG'0 -0.2 +/- 0.5 kcal/mol (eQuilibrator); KEGG R04001; MetaCyc RXN-8991; BiGG IPPMIa; Rhea 10676, 10677, 10678, 10679; also called (2R,3S)-3-isopropylmalate hydro-lyase; (2R,3S)-3-isopropylmalate hydro-lyase (2-isopropylmaleate-forming); 3-Isopropylmalate hydro-lyase; 3-isopropylmalate dehydratase; obsolete duplicate of rxn02811
(S)-2-Methylmalate hydro-lyase (rxn02622): S-Citramalate <=> H2O + Mesaconate. EC 4.2.1.34; dG'0 1.0 +/- 0.0 kcal/mol (openTECR); KEGG R03693; MetaCyc S-2-METHYLMALATE-DEHYDRATASE-RXN; Rhea 13529, 13530, 13531, 13532; also called (+)-citramalate hydro-lyase; (+)-citramalic hydro-lyase; (S)-2-methylmalate dehydratase; (S)-2-methylmalate hydro-lyase (2-methylfumarate-forming)
(R)-2-Methylmalate hydro-lyase (rxn02749): D-Citramalate <=> H2O + Citraconate. EC 4.2.1.35; dG'0 2.8 +/- 0.0 kcal/mol (openTECR); KEGG R03896; MetaCyc R-2-METHYLMALATE-DEHYDRATASE-RXN; Rhea 22332, 22333, 22334, 22335; also called (-)-citramalate hydro-lyase; (R)-2-Methylmalate hydro-lyase (2-methylmaleate-forming); (R)-2-methylmalate dehydratase; (R)-2-methylmalate hydro-lyase (2-methylmaleate-forming)
(R)-2-Methylmalate hydro-lyase (rxn32196): D-Citramalate <=> H2O + Citraconate. EC 4.2.1.35; dG'0 2.8 +/- 0.0 kcal/mol (openTECR); KEGG R03896; MetaCyc R-2-METHYLMALATE-DEHYDRATASE-RXN; Rhea 22332, 22333, 22334, 22335; also called (-)-citramalate hydro-lyase; (R)-2-Methylmalate hydro-lyase (2-methylmaleate-forming); (R)-2-methylmalate dehydratase; (R)-2-methylmalate hydro-lyase (2-methylmaleate-forming); obsolete duplicate of rxn02749
D-Glucarate hydro-lyase (rxn01989): D-Glucarate <=> H2O + 5-Dehydro-4-deoxy-D-glucarate. EC 4.2.1.40; KEGG R02752; MetaCyc GLUCARDEHYDRA-RXN; BiGG GLCRD; also called D-glucarate dehydratase; D-glucarate hydro-lyase (5-dehydro-4-deoxy-D-glucarate-forming); glucarate dehydratase
D-glucarate hydro-lyase (rxn07845): D-Glucarate <=> H2O + 2-Dehydro-3-deoxy-D-glucarate. EC 4.2.1.40; KEGG R08056
D-Glucarate hydro-lyase (rxn32232): Glucarate => H2O + 5-Dehydro-4-deoxy-D-glucarate. EC 4.2.1.40; dG'0 -8.6 +/- 0.3 kcal/mol (eQuilibrator); KEGG R02752; Rhea 14573, 14574, 14575, 14576
D-Glucarate hydro-lyase (rxn32235): Glucarate => H2O + 5-Dehydro-4-deoxy-D-glucarate. EC 4.2.1.40; dG'0 -8.6 +/- 0.3 kcal/mol (eQuilibrator); KEGG R02752; Rhea 14573, 14574, 14575, 14576; obsolete duplicate of rxn32232, rxn32244
D-Glucarate hydro-lyase (rxn32244): Glucarate => H2O + 5-Dehydro-4-deoxy-D-glucarate. EC 4.2.1.40; dG'0 -8.6 +/- 0.3 kcal/mol (eQuilibrator); KEGG R02752; Rhea 14573, 14574, 14575, 14576; obsolete duplicate of rxn32232, rxn32235
unnamed reaction (rxn43403): H2O => Glucarate. EC 4.2.1.40; MetaCyc GLUCARDEHYDRA-RXN; not balanced as written (MI:C:-6/H:-6/O:-7|CI:2)
5-Dehydro-4-deoxy-D-glucarate hydro-lyase (decarboxylating) (rxn01634): H+ + 5-Dehydro-4-deoxy-D-glucarate => H2O + CO2 + 2,5-Dioxopentanoate. EC 4.2.1.41; dG'0 -12.3 +/- 1.3 kcal/mol (Group contribution); KEGG R02279; MetaCyc 4.2.1.41-RXN; BiGG D4DGCD; Rhea 24608, 24609, 24610, 24611; also called 5-dehydro-4-deoxy-D-glucarate hydro-lyase (decarboxylating, 2,5-dioxopentanoate-forming); 5-dehydro-4-deoxyglucarate dehydratase; 5-keto-4-deoxy-glucarate dehydratase; D-4-deoxy-5-ketoglucarate hydro-lyase
galactarate hydro-lyase (5-dehydro-4-deoxy-D-glucarate-forming) (rxn03887): D-Mucic acid => H2O + 5-Dehydro-4-deoxy-D-glucarate. EC 4.2.1.42; dG'0 -8.6 +/- 0.3 kcal/mol (eQuilibrator); KEGG R05608; MetaCyc GALACTARDEHYDRA-RXN; BiGG GALCTD; Rhea 16005, 16006, 16007, 16008; also called D-galactarate hydro-lyase; D-galactarate hydro-lyase (5-dehydro-4-deoxy-D-glucarate-forming); galactarate dehydratase
D-galactarate hydro-lyase (rxn32593): D-Mucic acid => H2O + 5-Dehydro-4-deoxy-D-glucarate. EC 4.2.1.42; dG'0 -8.6 +/- 0.3 kcal/mol (eQuilibrator); KEGG R05608; MetaCyc GALACTARDEHYDRA-RXN; BiGG GALCTD; Rhea 16005, 16006, 16007, 16008; also called D-galactarate hydro-lyase (5-dehydro-4-deoxy-D-glucarate-forming); galactarate dehydratase; galactarate hydro-lyase (5-dehydro-4-deoxy-D-glucarate-forming); obsolete duplicate of rxn03887, rxn32598, rxn32599
D-galactarate hydro-lyase (rxn32598): D-Mucic acid => H2O + 5-Dehydro-4-deoxy-D-glucarate. EC 4.2.1.42; dG'0 -8.6 +/- 0.3 kcal/mol (eQuilibrator); KEGG R05608; MetaCyc GALACTARDEHYDRA-RXN; BiGG GALCTD; Rhea 16005, 16006, 16007, 16008; also called D-galactarate hydro-lyase (5-dehydro-4-deoxy-D-glucarate-forming); galactarate dehydratase; galactarate hydro-lyase (5-dehydro-4-deoxy-D-glucarate-forming); obsolete duplicate of rxn03887, rxn32593, rxn32599
D-galactarate hydro-lyase (rxn32599): D-Mucic acid => H2O + 5-Dehydro-4-deoxy-D-glucarate. EC 4.2.1.42; dG'0 -8.6 +/- 0.3 kcal/mol (eQuilibrator); KEGG R05608; MetaCyc GALACTARDEHYDRA-RXN; BiGG GALCTD; Rhea 16005, 16006, 16007, 16008; also called D-galactarate hydro-lyase (5-dehydro-4-deoxy-D-glucarate-forming); galactarate dehydratase; galactarate hydro-lyase (5-dehydro-4-deoxy-D-glucarate-forming); obsolete duplicate of rxn03887, rxn32593, rxn32598
2,4,6/3,5-Pentahydroxycyclohexanone hydro-lyase (rxn02007): 2-Inosose => H2O + DKDI. EC 4.2.1.44; dG'0 -11.0 +/- 0.5 kcal/mol (eQuilibrator); KEGG R02782; MetaCyc MYO-INOSOSE-2-DEHYDRATASE-RXN; BiGG 2INSD, R05659; Rhea 14065, 14066, 14067, 14068; also called 2,4,6/3,5-Pentahydroxycyclohexanone dehydratase
2,4,6/3,5-pentahydroxycyclohexanone hydro-lyase (3,5/4-trihydroxycyclohexa-1,2-dione-forming) (rxn20222): 1-Keto-D-chiro-inositol => H2O + DKDI. EC 4.2.1.44; dG'0 -11.0 +/- 0.5 kcal/mol (eQuilibrator); MetaCyc MYO-INOSOSE-2-DEHYDRATASE-RXN; also called 2,4,6/3,5-pentahydroxycyclohexanone hydro-lyase; inosose 2,3-dehydratase; ketoinositol dehydratase; myo-inosose-2 dehydratase
CDPglucose 4,6-hydro-lyase (rxn01750): CDP-glucose => H2O + CDP-4-dehydro-6-deoxy-D-glucose. EC 4.2.1.45; KEGG R02426; MetaCyc CDP-GLUCOSE-46-DEHYDRATASE-RXN; BiGG CDPGHL; also called CDP-glucose 4,6-dehydratase; CDP-glucose 4,6-hydro-lyase; CDP-glucose 4,6-hydro-lyase (CDP-4-dehydro-6-deoxy-D-glucose-forming); cytidine diphosphoglucose oxidoreductase
dTDPglucose 4,6-hydro-lyase (rxn01997): dTDPglucose => H2O + dTDP-4-oxo-6-deoxy-D-glucose. EC 4.2.1.46; dG'0 -9.4 +/- 0.8 kcal/mol (eQuilibrator); KEGG R06513; MetaCyc DTDPGLUCDEHYDRAT-RXN; BiGG TDPGDH; Rhea 17221, 17222, 17223, 17224; also called TDP-glucose oxidoreductase; dTDP-glucose 4,6-dehydratase; dTDP-glucose 4,6-hydro-lyase; dTDP-glucose 4,6-hydro-lyase (dTDP-4-dehydro-6-deoxy-D-glucose-forming)
DTDPGLUCDEHYDRAT-RXN (rxn30661): dTDPglucose => H2O + dTDP-4-oxo-6-deoxy-D-glucose. EC 4.2.1.46; dG'0 -9.4 +/- 0.8 kcal/mol (eQuilibrator); KEGG R06513; MetaCyc DTDPGLUCDEHYDRAT-RXN; BiGG TDPGDH; Rhea 17221, 17222, 17223, 17224; also called TDP-glucose oxidoreductase; dTDP-glucose 4,6-dehydratase; dTDP-glucose 4,6-hydro-lyase; dTDP-glucose 4,6-hydro-lyase (dTDP-4-dehydro-6-deoxy-D-glucose-forming); obsolete duplicate of rxn01997, rxn32607, rxn33180, rxn33182
dTDPglucose 4,6-hydro-lyase (rxn32607): dTDPglucose => H2O + dTDP-4-oxo-6-deoxy-D-glucose. EC 4.2.1.46; dG'0 -9.4 +/- 0.8 kcal/mol (eQuilibrator); KEGG R06513; MetaCyc DTDPGLUCDEHYDRAT-RXN; BiGG TDPGDH; Rhea 17221, 17222, 17223, 17224; also called TDP-glucose oxidoreductase; dTDP-glucose 4,6-dehydratase; dTDP-glucose 4,6-hydro-lyase; dTDP-glucose 4,6-hydro-lyase (dTDP-4-dehydro-6-deoxy-D-glucose-forming); obsolete duplicate of rxn01997, rxn30661, rxn33180, rxn33182
dTDP-glucose 4,6-dehydratase (rxn33180): dTDPglucose => H2O + dTDP-4-oxo-6-deoxy-D-glucose. EC 4.2.1.46; dG'0 -9.4 +/- 0.8 kcal/mol (eQuilibrator); KEGG R06513; MetaCyc DTDPGLUCDEHYDRAT-RXN; BiGG TDPGDH; Rhea 17221, 17222, 17223, 17224; also called TDP-glucose oxidoreductase; dTDP-glucose 4,6-hydro-lyase; dTDP-glucose 4,6-hydro-lyase (dTDP-4-dehydro-6-deoxy-D-glucose-forming); dTDPglucose 4,6-dehydratase; obsolete duplicate of rxn01997, rxn30661, rxn32607, rxn33182
dTDP-glucose 4,6-dehydratase (rxn33182): dTDPglucose => H2O + dTDP-4-oxo-6-deoxy-D-glucose. EC 4.2.1.46; dG'0 -9.4 +/- 0.8 kcal/mol (eQuilibrator); KEGG R06513; MetaCyc DTDPGLUCDEHYDRAT-RXN; BiGG TDPGDH; Rhea 17221, 17222, 17223, 17224; also called TDP-glucose oxidoreductase; dTDP-glucose 4,6-hydro-lyase; dTDP-glucose 4,6-hydro-lyase (dTDP-4-dehydro-6-deoxy-D-glucose-forming); dTDPglucose 4,6-dehydratase; obsolete duplicate of rxn01997, rxn30661, rxn32607, rxn33180
GDP-mannose 4,6-hydro-lyase (GDP-4-dehydro-6-deoxy-D-mannose-forming) (rxn00642): GDP-mannose => H2O + GDP-4-dehydro-D-rhamnose. EC 4.2.1.47; KEGG R00888; MetaCyc GDPMANDEHYDRA-RXN; BiGG GDPMD, GMAND; Rhea 23820, 23821, 23822, 23823; also called GDP-D-mannose 4,6-dehydratase; GDP-D-mannose dehydratase; GDP-D-mannosedehydratase; GDP-alpha-D-mannose 4,6-hydro-lyase (GDP-4-dehydro-alpha-D-rhamnose-forming)
GDPMANDEHYDRA-RXN (rxn30677): GDP-mannose => H2O + GDP-4-dehydro-D-rhamnose. EC 4.2.1.47; KEGG R00888; MetaCyc GDPMANDEHYDRA-RXN; BiGG GDPMD, GMAND; Rhea 23820, 23821, 23822, 23823; also called GDP-D-mannose 4,6-dehydratase; GDP-D-mannose dehydratase; GDP-D-mannosedehydratase; GDP-alpha-D-mannose 4,6-hydro-lyase (GDP-4-dehydro-alpha-D-rhamnose-forming); obsolete duplicate of rxn00642, rxn38114
GDPMANDEHYDRA-RXN.n (rxn38114): GDP-mannose => H2O + GDP-4-dehydro-D-rhamnose. EC 4.2.1.47; KEGG R00888; MetaCyc GDPMANDEHYDRA-RXN; BiGG GDPMD, GMAND; Rhea 23820, 23821, 23822, 23823; also called GDP-D-mannose 4,6-dehydratase; GDP-D-mannose dehydratase; GDP-D-mannosedehydratase; GDP-alpha-D-mannose 4,6-hydro-lyase (GDP-4-dehydro-alpha-D-rhamnose-forming); obsolete duplicate of rxn00642, rxn30677
D-glutamate hydro-lyase (cyclizing; 5-oxo-D-proline-forming) (rxn01157): D-Glutamate <=> H2O + 5-Oxo-D-proline. EC 4.2.1.48; dG'0 -2.0 +/- 0.2 kcal/mol (openTECR); KEGG R01583; MetaCyc D-GLUTAMATE-CYCLASE-RXN; Rhea 22360, 22361, 22362, 22363; also called D-Glutamate hydro-lyase (cyclizing); D-glutamate cyclase; D-glutamate hydro-lyase (cyclizing); D-glutamate hydro-lyase (cyclizing, 5-oxo-D-proline-forming)
4,5-Dihydro-4-oxo-5-imidazolepropanoate hydro-lyase (rxn02085): 4-Imidazolone-5-propanoate <=> H2O + Urocanate. EC 4.2.1.49; dG'0 2.4 +/- 0.3 kcal/mol (openTECR); KEGG R02914; MetaCyc UROCANATE-HYDRATASE-RXN; BiGG URCN; also called 3-(5-oxo-4,5-dihydro-3H-imidazol-4-yl)propanoate hydro-lyase; 3-(5-oxo-4,5-dihydro-3H-imidazol-4-yl)propanoate hydro-lyase (urocanate-forming); urocanase; urocanate hydratase
L-Serine hydro-lyase (adding pyrazole) (rxn01711): L-Serine + Pyrazole <=> H2O + beta-Pyrazol-1-ylalanine. EC 4.2.1.50; KEGG R02378; MetaCyc PYRAZOLYLALANINE-SYNTHASE-RXN; Rhea 24512, 24513, 24514, 24515; also called L-serine hydro-lyase [adding pyrazole, 3-(pyrazol-1-yl)-L-alanine-forming]; beta-(1-pyrazolyl)alanine synthase; beta-pyrazolylalaninase; pyrazolylalanine synthase
L-arogenate hydro-lyase (decarboxylating; L-phenylalanine-forming) (rxn00490): H+ + Pretyrosine => H2O + CO2 + L-Phenylalanine. EC 4.2.1.51, 4.2.1.91; KEGG R00691; MetaCyc CARBOXYCYCLOHEXADIENYL-DEHYDRATASE-RXN; Rhea 12536, 12537, 12538, 12539; also called L-Arogenate hydro-lyase (decarboxylating); L-arogenate hydro-lyase (decarboxylating); L-arogenate hydro-lyase (decarboxylating, L-phenylalanine-forming); L-arogenate hydro-lyase (decarboxylating
prephenate hydro-lyase (decarboxylating; phenylpyruvate-forming) (rxn01000): H+ + Prephenate => H2O + CO2 + Phenylpyruvate. EC 4.2.1.51, 4.2.1.91; KEGG R01373; MetaCyc PREPHENATEDEHYDRAT-RXN; BiGG PHA2, PPNDH; Rhea 21648, 21649, 21650, 21651; also called Prephenate dehydratase; Prephenate hydro-lyase (decarboxylating); prephenate dehydratase; prephenate hydro-lyase (decarboxylating)
L-arogenate hydro-lyase (decarboxylating) (rxn19253): H+ + Pretyrosine => H2O + CO2 + L-Phenylalanine. EC 4.2.1.51, 4.2.1.91; KEGG R00691; MetaCyc CARBOXYCYCLOHEXADIENYL-DEHYDRATASE-RXN; Rhea 12536, 12537, 12538, 12539; also called L-arogenate hydro-lyase (decarboxylating, L-phenylalanine-forming); L-arogenate hydro-lyase (decarboxylating; L-phenylalanine-forming); arogenate dehydratase; obsolete duplicate of rxn00490
PREPHENATEDEHYDRAT-RXN.d (rxn28085): H+ + Prephenate => H2O + CO2 + Phenylpyruvate. EC 4.2.1.51, 4.2.1.91; KEGG R01373; MetaCyc PREPHENATEDEHYDRAT-RXN; BiGG PHA2, PPNDH; Rhea 21648, 21649, 21650, 21651; also called Prephenate dehydratase; Prephenate hydro-lyase (decarboxylating); prephenate dehydratase; prephenate hydro-lyase (decarboxylating); obsolete duplicate of rxn01000, rxn33346
Prephenate dehydratase (rxn33346): H+ + Prephenate => H2O + CO2 + Phenylpyruvate. EC 4.2.1.51, 4.2.1.91; KEGG R01373; MetaCyc PREPHENATEDEHYDRAT-RXN; BiGG PHA2, PPNDH; Rhea 21648, 21649, 21650, 21651; also called Prephenate hydro-lyase (decarboxylating); prephenate hydro-lyase (decarboxylating); prephenate hydro-lyase (decarboxylating, phenylpyruvate-forming); prephenate hydro-lyase (decarboxylating; obsolete duplicate of rxn01000, rxn28085
Prephenate Dehyratase (rxn33962): Prephenate <=> H2O + CO2 + Chloroplast Phenylpyruvate. EC 4.2.1.51; not balanced as written (CPDFORMERROR)
L-Aspartate-4-semialdehyde hydro-lyase (adding pyruvate and cyclizing) (rxn01644): Pyruvate + L-Aspartate4-semialdehyde => 2 H2O + H+ + Dihydrodipicolinate. EC 4.2.1.52; KEGG R02292; MetaCyc DIHYDRODIPICSYN-RXN; BiGG DHDPS; Rhea 14845, 14846, 14847, 14848; also called L-Aspartate-4-semialdehyde hydro-lyase (adding pyruvate and; L-aspartate-4-semialdehyde hydro-lyase [adding pyruvate and cyclizing, (S)-2,3-dihydropyridine-2,6-dicarboxylate-forming]; cyclizing); dihydrodipicolinate synthase
dihydrodipicolinic acid synthase (rxn19487): Pyruvate + L-Aspartate4-semialdehyde => 2 H2O + H+ + Dihydrodipicolinate. EC 4.2.1.52; KEGG R02292; MetaCyc DIHYDRODIPICSYN-RXN; BiGG DHDPS; Rhea 14845, 14846, 14847, 14848; also called L-Aspartate-4-semialdehyde hydro-lyase (adding pyruvate and; L-Aspartate-4-semialdehyde hydro-lyase (adding pyruvate and cyclizing); L-aspartate-4-semialdehyde hydro-lyase (adding pyruvate and cyclizing); L-aspartate-4-semialdehyde hydro-lyase [adding pyruvate and cyclizing, (S)-2,3-dihydropyridine-2,6-dicarboxylate-forming]; obsolete duplicate of rxn01644
Dihydrodipicolinate Synthetase (rxn33984): Pyruvate + Asparatate Semialdehyde <=> 2 H2O + Dihydrodipicolinate. EC 4.2.1.52; not balanced as written (CPDFORMERROR)
(R)-10-Hydroxystearate 10-hydro-lyase (rxn02023): (R)-10-Hydroxystearate <=> H2O + Oleate. EC 4.2.1.53; dG'0 0.6 +/- 0.4 kcal/mol (eQuilibrator); KEGG R02813; MetaCyc OLEATE-HYDRATASE-RXN; Rhea 21852, 21853, 21854, 21855; also called (R)-10-hydroxystearate 10-hydro-lyase (oleate-forming); oleate hydratase
Lactoyl-CoA hydro-lyase (rxn02123): Lactoyl-CoA <=> H2O + Acrylyl-CoA. EC 4.2.1.54; dG'0 1.2 +/- 0.5 kcal/mol (eQuilibrator); KEGG R02963; MetaCyc RXN-781; also called L-lactoyl-CoA dehydratase
D-Lactoyl-CoA dehydratase (rxn20023): D-lactoyl-CoA <=> H2O + Acrylyl-CoA. EC 4.2.1.54; dG'0 1.2 +/- 0.5 kcal/mol (eQuilibrator); MetaCyc LACTOYL-COA-DEHYDRATASE-RXN; Rhea 34691, 34692, 34693, 34694
lactoyl-CoA dehydratase (rxn25961): Lactoyl-CoAs <=> H2O + Acrylyl-CoA. EC 4.2.1.54; dG'0 1.2 +/- 0.5 kcal/mol (eQuilibrator); MetaCyc RXN-9986; also called acrylyl coenzyme A hydratase; lactoyl coenzyme A dehydratase; lactoyl-CoA hydro-lyase; lactoyl-CoA hydro-lyase (acryloyl-CoA-forming)
(3R)-3-Hydroxybutanoyl-CoA hydro-lyase (rxn02168): (R)-3-Hydroxybutanoyl-CoA <=> H2O + Crotonyl-CoA. EC 4.2.1.55; dG'0 1.0 +/- 0.0 kcal/mol (openTECR); KEGG R03027; Rhea 17849, 17850, 17851, 17852; also called R9-RXN
R9-RXN (rxn30763): (R)-3-Hydroxybutanoyl-CoA <=> H2O + Crotonyl-CoA. EC 4.2.1.55; dG'0 1.0 +/- 0.0 kcal/mol (openTECR); KEGG R03027; Rhea 17849, 17850, 17851, 17852; also called (3R)-3-Hydroxybutanoyl-CoA hydro-lyase; obsolete duplicate of rxn02168
Citramalyl-CoA hydro-lyase (rxn01804): Citramalyl-CoA <=> H2O + Itaconyl-CoA. EC 4.2.1.56; dG'0 2.2 +/- 0.4 kcal/mol (eQuilibrator); KEGG R02490
(3S)-citramalyl-CoA hydro-lyase (itaconyl-CoA-forming) (rxn01805): L-Citramalyl-CoA <=> H2O + Itaconyl-CoA. EC 4.2.1.56; dG'0 2.2 +/- 0.4 kcal/mol (eQuilibrator); KEGG R02491; MetaCyc ITACONYL-COA-HYDRATASE-RXN; Rhea 13785, 13786, 13787, 13788; also called L-Citramalyl-CoA hydro-lyase; citramalyl-CoA hydro-lyase; citramalyl-CoA hydro-lyase (itaconyl-CoA-forming); itaconyl coenzyme A hydratase
3-(4-methylpent-3-en-1-yl)-pent-2-enedioyl-CoA hydro-lyase (rxn02496): 3-Hydroxy-3-(4-methylpent-3-en-1-yl)glutaryl-CoA <=> H2O + Isohexenyl-glutaconyl-CoA. EC 4.2.1.57; dG'0 1.6 +/- 0.5 kcal/mol (eQuilibrator); KEGG R03493; MetaCyc ISOHEXENYLGLUTACONYL-COA-HYDRATASE-RXN; Rhea 24144, 24145, 24146, 24147; also called 3-hydroxy-3-(4-methylpent-3-en-1-yl)glutaryl-CoA hydro-lyase; 3-hydroxy-3-(4-methylpent-3-en-1-yl)glutaryl-CoA hydro-lyase [3-(4-methylpent-3-en-1-yl)pent-2-enedioyl-CoA-forming]; 3-hydroxy-3-isohexenylglutaryl-CoA-hydrolase; beta-isohexenylglutaconyl-CoA-hydratase
(3R)-3-Hydroxybutanoyl-[acyl-carrier-protein] hydro-lyase (rxn05329): (R)-3-Hydroxybutanoyl-[acyl-carrier protein] <=> H2O + But-2-enoyl-[acyl-carrier protein]. EC 4.2.1.58; KEGG R04428; BiGG HBUHL1; also called 3hydroxyacyl-acp dehydratase (c4:0); crotonoyl-[acyl-carrier-protein] hydratase
3-hydroxyacyl-[acyl-carrier-protein] dehydratase (n-C4:0) (rxn07981): (R)-3-Hydroxyacyl-[acyl-carrier protein] <=> H2O + But-2-enoyl-[acyl-carrier protein]. EC 4.2.1.58; BiGG 3HAD40
beta-hydroxybutyryl acyl carrier protein dehydrase (rxn18935): Beta-3-hydroxybutyryl-ACPs <=> H2O + Crotonyl-ACPs. EC 4.2.1.58; MetaCyc 3-HYDROXYDECANOYL-ACP-DEHYDR-RXN, 4.2.1.58-RXN; also called (3R)-3-hydroxybutanoyl-[acyl-carrier protein] hydro-lyase (but-2-enoyl-[acyl-carrier protein]-forming); (3R)-3-hydroxybutanoyl-[acyl-carrier-protein] hydratase; (3R)-3-hydroxybutanoyl-[acyl-carrier-protein] hydro-lyase; (3R)-3-hydroxybutanoyl-[acyl-carrier-protein] hydro-lyase (but-2-enoyl-[acyl-carrier protein]-forming)
crotonoyl-[acyl-carrier-protein] hydratase (rxn31321): (R)-3-Hydroxybutanoyl-[acyl-carrier protein] <=> H2O + But-2-enoyl-[acyl-carrier protein]. EC 4.2.1.58; KEGG R04428; BiGG HBUHL1; also called (3R)-3-Hydroxybutanoyl-[acyl-carrier-protein] hydro-lyase; 3hydroxyacyl-acp dehydratase (c4:0); obsolete duplicate of rxn05329
(3R)-3-hydroxyoctanoyl-[acyl-carrier protein] hydro-lyase (oct-2-enoyl-[acyl-carrier protein]-forming) (rxn18936): 3-Hydroxy-octanoyl-ACPs <=> H2O + (2E)-Octenoyl-[acp]. EC 4.2.1.59; MetaCyc 3-HYDROXYDECANOYL-ACP-DEHYDR-RXN, 4.2.1.59-RXN; also called (3R)-3-hydroxyoctanoyl-[acyl-carrier-protein] hydro-lyase; (3R)-3-hydroxyoctanoyl-[acyl-carrier-protein] hydro-lyase (oct-2-enoyl-[acyl-carrier protein]-forming); 3-hydroxyoctanoyl-[acyl-carrier-protein] dehydratase; D-3-hydroxyoctanoyl-[acyl carrier protein] dehydratase
RXN-10656.c (rxn21010): 3-hydroxy-cis-D7-tetraecenoyl-ACPs <=> H2O + Trans-D3-cis-D7-tetradecenoyl-ACPs. EC 4.2.1.59; MetaCyc RXN-10656; not balanced as written (CPDFORMERROR)
RXN-10660.c (rxn21014): 3-hydroxy-cis-D9-hexaecenoyl-ACPs <=> H2O + Trans-D3-cis-D9-hexadecenoyl-ACPs. EC 4.2.1.59; MetaCyc RXN-10660
RXN-11477.c (rxn21858): 3-Hydroxyglutaryl-ACP-methyl-ester <=> H2O + Enoylglutaryl-ACP-methyl-esters. EC 4.2.1.59; MetaCyc RXN-11477
RXN-11481.c (rxn21862): 3-hydroxypimeloyl-ACP-methyl-esters <=> H2O + Enoylpimeloyl-ACP-methyl-esters. EC 4.2.1.59; MetaCyc RXN-11481
3-hydroxystearoyl-[acyl-carrier protein] dehydratase (rxn25719): R-3-hydroxystearoyl-ACPs <=> H2O + (2E)-Octadecenoyl-[acp]. EC 4.2.1.59; MetaCyc 3-HYDROXYDECANOYL-ACP-DEHYDR-RXN, RXN-9634
RXN0-2144.c (rxn26007): a 3-hydroxy cis delta5-dodecenoyl-[acp] <=> H2O + H+ + Trans-D3-cis-D5-dodecenoyl-ACPs. EC 4.2.1.59; MetaCyc RXN0-2144; not balanced as written (CI:1)
(3R)-3-Hydroxydecanoyl-[acyl-carrier protein] hydro-lyase (rxn06688): (R)-3-Hydroxydecanoyl-[acyl-carrier protein] <=> H2O + H+ + cis-3-Decenoyl-[acyl-carrier protein]. EC 4.2.1.60; KEGG R04416; not balanced as written (CI:1)
beta-hydroxydecanoyl thioester dehydrase (rxn19686): (R)-3-Hydroxydecanoyl-[acyl-carrier protein] <=> H2O + Trans-D2-decenoyl-ACPs. EC 4.2.1.60; MetaCyc FABAUNSATDEHYDR-RXN, RXN-9655; also called (3R)-3-hydroxydecanoyl-[acyl-carrier protein] hydro-lyase; (3R)-3-hydroxydecanoyl-[acyl-carrier-protein] hydro-lyase; 3-hydroxydecanoyl-[acyl-carrier-protein] dehydratase; 3-hydroxydecanoyl-acyl carrier protein dehydrase
beta-hydroxydecanoyl thioester dehydrase (rxn38098): (R)-3-Hydroxydecanoyl-[acyl-carrier protein] <=> H2O + Trans-D2-decenoyl-ACPs. EC 4.2.1.60; MetaCyc FABAUNSATDEHYDR-RXN, RXN-9655; also called (3R)-3-hydroxydecanoyl-[acyl-carrier protein] hydro-lyase; (3R)-3-hydroxydecanoyl-[acyl-carrier-protein] hydro-lyase; 3-hydroxydecanoyl-[acyl-carrier-protein] dehydratase; 3-hydroxydecanoyl-acyl carrier protein dehydrase; obsolete duplicate of rxn19686
(3R)-3-Hydroxypalmitoyl-[acyl-carrier protein] hydro-lyase (rxn06698): R-3-hydroxypalmitoyl-acyl-carrierprotein- <=> H2O + 2-Hexadecenoyl-[acyl-carrier protein]. EC 4.2.1.61; KEGG R04462; not balanced as written (CPDFORMERROR)
3-hydroxyacyl-[acyl-carrier-protein] dehydratase (n-C12:1) (rxn07976): (R)-3-hydroxy-cis-dodec-5-enoyl-[acyl-carrier protein] <=> H2O + trans-3-cis-5-dodecenoyl-[acyl-carrier protein]. EC 4.2.1.61; BiGG 3HAD121
3-hydroxyacyl-[acyl-carrier-protein] dehydratase (n-C14:1) (rxn07977): (R)-3-hydroxy-cis-myristol-7-eoyl-[acyl-carrier protein] <=> H2O + trans-3-cis-7-myristoleoyl-[acyl-carrier protein]. EC 4.2.1.61; BiGG 3HAD141
3-hydroxyacyl-[acyl-carrier-protein] dehydratase (n-C16:1) (rxn07978): (R)-3-hydroxy-cis-palm-9-eoyl-[acyl-carrier protein] <=> H2O + trans-3-cis-9-palmitoleoyl-[acyl-carrier protein]. EC 4.2.1.61; BiGG 3HAD161
3-hydroxyacyl-[acyl-carrier-protein] dehydratase (n-C18:0) (rxn07979): R-3-Hydroxyoctadecanoyl-acyl-carrierprotein- <=> H2O + trans-octadec-2-enoyl-[acyl-carrier protein]. EC 4.2.1.61; BiGG 3HAD180
3-hydroxyacyl-[acyl-carrier-protein] dehydratase (n-C18:1) (rxn07980): (R)-3-hydroxy-cis-vacc-11-enoyl-[acyl-carrier protein] <=> H2O + trans-3-cis-11-vacceoyl-[acyl-carrier protein]. EC 4.2.1.61; BiGG 3HAD181; also called 3-hydroxyacyl-[acyl-carrier-protein] dehydratase ((11Z)-n-C18:1)
(3R)-3-hydroxypalmitoyl-[acyl-carrier-protein] hydro-lyase (hexadec-2-enoyl-[acyl-carrier protein]-forming) (rxn18937): R-3-Hydroxypalmitoyl-ACPs <=> H2O + H+ + (2E)-Hexadecenoyl-[acp]. EC 4.2.1.61; MetaCyc 4.2.1.61-RXN; also called (3R)-3-hydroxypalmitoyl-[acyl-carrier protein] hydro-lyase (hexadec-2-enoyl-[acyl-carrier protein]-forming); (3R)-3-hydroxypalmitoyl-[acyl-carrier-protein] hydro-lyase; 3-hydroxypalmitoyl-[acyl-carrier-protein] dehydratase; D-3-hydroxypalmitoyl-[acyl-carrier-protein] dehydratase; not balanced as written (CK|CI:1)
3-hydroxy-cis-vaccenoyl-[acyl-carrier protein] dehydratase (rxn25662): R-3-hydroxy-cis-vaccenoyl-ACPs <=> H2O + a cis-vaccen-2-enoyl-[acp]. EC 4.2.1.61; MetaCyc 3-HYDROXYDECANOYL-ACP-DEHYDR-RXN, RXN-9557
3-hydroxyacyl-[acyl-carrier-protein] dehydratase (n-C18:0) (rxn34696): R-3-Hydroxyoctadecanoyl-acyl-carrierprotein- <=> H2O + trans-octadec-2-enoyl-[acyl-carrier protein]. EC 4.2.1.61; BiGG 3HAD180; obsolete duplicate of rxn07979
3-hydroxyacyl-[acyl-carrier-protein] dehydratase ((11Z)-n-C18:1) (rxn34697): (R)-3-hydroxy-cis-vacc-11-enoyl-[acyl-carrier protein] <=> H2O + trans-3-cis-11-vacceoyl-[acyl-carrier protein]. EC 4.2.1.61; BiGG 3HAD181; also called 3-hydroxyacyl-[acyl-carrier-protein] dehydratase (n-C18:1); obsolete duplicate of rxn07980
5alpha-Ergosta-7,22-diene-3beta,5-diol 5,6-hydro-lyase (rxn02612): 5alpha-Ergosta-7,22-diene-3beta,5-diol => H2O + Ergosterol. EC 4.2.1.62; KEGG R03675; MetaCyc 5-ALPHA-HYDROXYSTEROID-DEHYDRATASE-RXN; Rhea 22064, 22065, 22066, 22067; also called 5alpha-ergosta-7,22-diene-3beta,5-diol 5,6-hydro-lyase (ergosterol-forming); 5alpha-hydroxysteroid dehydratase
L-asparagine hydro-lyase (3-cyanoalanine-forming) (rxn00937): L-Asparagine <=> H2O + L-3-Cyanoalanine. EC 4.2.1.65; KEGG R01267; MetaCyc 3-CYANOALANINE-HYDRATASE-RXN; Rhea 15385, 15386, 15387, 15388; also called 3-cyanoalanine hydratase; L-Asparagine hydro-lyase; L-asparagine hydro-lyase; beta-CNA nitrilase
3-CYANOALANINE-HYDRATASE-RXN (rxn30579): L-Asparagine <=> H2O + L-3-Cyanoalanine. EC 4.2.1.65; KEGG R01267; MetaCyc 3-CYANOALANINE-HYDRATASE-RXN; Rhea 15385, 15386, 15387, 15388; also called 3-cyanoalanine hydratase; L-Asparagine hydro-lyase; L-asparagine hydro-lyase; L-asparagine hydro-lyase (3-cyanoalanine-forming); obsolete duplicate of rxn00937, rxn32243
3-cyanoalanine hydratase (rxn32243): H2O + L-3-Cyanoalanine <=> L-Asparagine. EC 4.2.1.65; KEGG R01267; MetaCyc 3-CYANOALANINE-HYDRATASE-RXN; Rhea 15385, 15386, 15387, 15388; also called L-Asparagine hydro-lyase; L-asparagine hydro-lyase; L-asparagine hydro-lyase (3-cyanoalanine-forming); beta-CNA nitrilase; obsolete duplicate of rxn00937, rxn30579
D-Fuconate hydro-lyase (rxn02608): D-Fuconate => H2O + 2-Dehydro-3-deoxy-D-fuconate. EC 4.2.1.67; dG'0 -9.8 +/- 0.7 kcal/mol (eQuilibrator); KEGG R03671; Rhea 12949, 12950, 12951, 12952
D-fuconate dehydratase (rxn19369): L-Fuconate => H2O + 2-Dehydro-3-deoxy-D-fuconate. EC 4.2.1.67; dG'0 -9.8 +/- 0.7 kcal/mol (eQuilibrator); MetaCyc D-FUCONATE-HYDRATASE-RXN; also called D-fuconate hydro-lyase; D-fuconate hydro-lyase (2-dehydro-3-deoxy-D-fuconate-forming)
unnamed reaction (rxn41800): H2O => L-Fuconate. EC 4.2.1.67; MetaCyc D-FUCONATE-HYDRATASE-RXN; not balanced as written (MI:C:-6/H:-9/O:-5|CI:1)
L-Fuconate hydro-lyase (rxn02617): L-Fuconate => H2O + 2-Dehydro-3-deoxy-L-fuconate. EC 4.2.1.68; dG'0 -8.6 +/- 0.3 kcal/mol (eQuilibrator); KEGG R03688
L-fuconate hydro-lyase (2-dehydro-3-deoxy-L-fuconate-forming) (rxn20004): L-Fuconate => H2O + 2-Dehydro-3-deoxy-L-fuconate. EC 4.2.1.68; dG'0 -8.6 +/- 0.3 kcal/mol (eQuilibrator); MetaCyc L-FUCONATE-HYDRATASE-RXN; Rhea 22772, 22773, 22774, 22775; also called L-fuconate dehydratase; L-fuconate hydro-lyase
urea hydro-lyase (cyanamide-forming) (rxn00564): Urea <=> H2O + Cyanamide. EC 4.2.1.69; KEGG R00778; MetaCyc CYANAMIDE-HYDRATASE-RXN; Rhea 23056, 23057, 23058, 23059; also called Urea hydro-lyase; cyanamide hydratase; urea hydro-lyase
uracil hydro-lyase (adding D-ribose 5-phosphate;pseudouridine-5'-phosphate-forming) (rxn15113): Uracil + alpha-D-Ribose 5-phosphate <=> H2O + Pseudouridine 5'-phosphate. EC 4.2.1.70; dG'0 -7.6 +/- 0.6 kcal/mol (eQuilibrator); KEGG R01055; BiGG DEG1, PSUDS, PUS1, PUS2, PUS4, YUMPS; also called yUMP synthetase
Protoaphin-aglucone hydro-lyase (cyclizing) (rxn06468): H+ + Protoaphin aglucone <=> H2O + Xanthoaphin. EC 4.2.1.73; KEGG R03742; MetaCyc 4.2.1.73-RXN; Rhea 23876, 23877, 23878, 23879; also called protoaphin dehydratase; protoaphin dehydratase (cyclizing); protoaphin-aglucone dehydratase (cyclizing); protoaphin-aglucone hydro-lyase (cyclizing, xanthoaphin-forming)
Hydroxymethylbilane hydro-lyase(cyclizing) (rxn02264): Hydroxymethylbilane <=> H2O + UroporphyrinogenIII. EC 4.2.1.75; KEGG R03165; MetaCyc UROGENIIISYN-RXN; BiGG HEM4, UPP3S; Rhea 18965, 18966, 18967, 18968; also called URO-synthase; hydroxymethylbilane hydro-lyase (cyclizing); hydroxymethylbilane hydro-lyase (cyclizing, uroporphyrinogen-III-forming); porphobilinogenase
URO-synthase (rxn27433): Hydroxymethylbilane <=> H2O + UroporphyrinogenIII. EC 4.2.1.75; KEGG R03165; MetaCyc UROGENIIISYN-RXN; BiGG HEM4, UPP3S; Rhea 18965, 18966, 18967, 18968; also called Hydroxymethylbilane hydro-lyase(cyclizing); hydroxymethylbilane hydro-lyase (cyclizing); hydroxymethylbilane hydro-lyase (cyclizing, uroporphyrinogen-III-forming); porphobilinogenase; obsolete duplicate of rxn02264, rxn31104
UROGENIIISYN-RXN (rxn31104): Hydroxymethylbilane <=> H2O + UroporphyrinogenIII. EC 4.2.1.75; KEGG R03165; MetaCyc UROGENIIISYN-RXN; BiGG HEM4, UPP3S; Rhea 18965, 18966, 18967, 18968; also called Hydroxymethylbilane hydro-lyase(cyclizing); URO-synthase; hydroxymethylbilane hydro-lyase (cyclizing); hydroxymethylbilane hydro-lyase (cyclizing, uroporphyrinogen-III-forming); obsolete duplicate of rxn02264, rxn27433